IFNG
Type: protein
Organism: Homo sapiens
Identifier: P01579
Protein name: Interferon gamma

Curated causal relations that act on it:
M1_polarization (phenotype) up-regulates IFNG (indirect).
  Evidence (PMID 32454942; Homo sapiens, macrophage): Macrophages and microglia show a high plasticity and have been arbitrarily classified into "M1" (proinflammatory) and "M2" (prorepair, anti-inflammatory) phenotypes depending on their activation state, although it is now widely accepted that this classification is hugely oversimplified, particularly for microglia, and only partially reflects the real situation. According to the M1/M2 model, M1 polarized cells are characterized by the release of proinflammatory mediators, such as TNF, IL-1β, and IFNγ

T_cell_activation (phenotype) up-regulates the quantity of IFNG (indirect).
  Evidence (PMID 32454942; Homo sapiens, helper T-lymphocyte): interferon gamma- (IFNγ-) and interleukin-17- (IL-17-) secreting CD4+ T cells are believed to be the pathogenic initiators of MS [22], and in MS patients, the increased production of either IFNγ or IL-17 is associated with pathology
  Evidence (PMID 10653850; Homo sapiens): IL-12 Synergizes With IL-18 or IL-1beta for IFN-gamma Production From Human T Cells. IL-12 and IL-18 acted in a synergistic manner for the development of T cells into IFN-γ-producing cells without their TCR. Here we show that IL-12 and IL-1beta synergistically induce T cells to proliferate and produce IFN-gamma without their TCR engagement. IL-12 stimulation induced an increase in the proportion of T cells positive for IL-18R engagement.

IL12A (Interleukin-12 subunit alpha) increases the expression of IFNG by transcriptional regulation (indirect).
  Evidence (PMID 10653850; Homo sapiens): IL-18, originally described as IFN-γ-inducing factor, is secreted from activated macrophages and Kupffer cells (1–3). The major activity associated with this cytokine is induction of IFN-γ production from CD4+ Th1 cells, T cells, B cells and NK cells, especially in collaboration with IL-12

IL18 (Interleukin-18) increases the expression of IFNG by transcriptional regulation (indirect).
  Evidence (PMID 10653850; Homo sapiens): IL-18, originally described as IFN-γ-inducing factor, is secreted from activated macrophages and Kupffer cells (1–3). The major activity associated with this cytokine is induction of IFN-γ production from CD4+ Th1 cells, T cells, B cells and NK cells, especially in collaboration with IL-12. IL-12 and IL-18 acted in a synergistic manner for the development of T cells into IFN-γ-producing cells without their TCR engagement.

STAT4 (Signal transducer and activator of transcription 4) up-regulates the activity of IFNG by transcriptional regulation (indirect).
  Evidence (PMID 32226303; Homo sapiens, Th1 cell): STAT4 increases IFNγ production and Th1 cell differentiation

TBX21 (T-box transcription factor TBX21) increases the expression of IFNG by transcriptional regulation.
  Evidence (PMID 10761931; Mus musculus, EL-4 cell): T-bet Transactivates the IFNγ Gene and Represses the IL-2 Gene in EL4 Cells
  Evidence (PMID 17541280): T-bet is crucially implicated in Th1 differentiation due to its strong promoting activity for IFN-gamma gene transcription

SOCS1 (Suppressor of cytokine signaling 1) down-regulates IFNG (indirect).
  Evidence (PMID 21628332; Homo sapiens): SOCS1 inhibits macrophage responses to IFN-g, and SOCS1-deficient mice develop symptoms of severe systemic autoimmune and inflammatory disease.

HMBOX1 (Homeobox-containing protein 1) represses the expression of IFNG by transcriptional regulation.
  Evidence (PMID 21839858; Homo sapiens, natural killer cell line): Additionally, by luciferase reporter assay, HMBOX1 displayed suppressive effect on the transcription activity of IFN-γ promoter.

PROX1 (Prospero homeobox protein 1) represses the expression of IFNG by transcriptional regulation (indirect).
  Evidence (PMID 20064070; Homo sapiens): Human PROX1 is involved in biologic functions closely tied to HIV infection, most notably as a negative regulator of interferon (IFN) gamma expression in T cells